Pathway figure: Predicted target genes involve the KEGG pathway-mediated regulatory network in the hyperoxia model rats
Paper: Identification of Retinopathy of Prematurity Related miRNAs in Hyperoxia-Induced Neonatal Rats by Deep Sequencing. Ruibin Zhao, et al. Int J Mol Sci. 2015 Jan;16(1):840-856. PMC4307278, Figure 4

Caption: The predicted target genes involve the KEGG pathway-mediated regulatory network in the hyperoxia model rats. The red nodes represent the target genes of the differentially expressed miRNAs, and the green nodes represent the involved KEGG pathway.
